Biosynthesis of azetidomonamide A, azetidomonamide B in Pseudomonas aeruginosa PAO1

Organism: Pseudomonas aeruginosa PAO1 (NCBI taxon 208964)
Biosynthetic class: NRPS, Type I
Locus: AE004091.2, positions 3729471-3746067. Evidence linking the locus to the compound: Knock-out studies
Annotation: completeness unknown, quality questionable.

Compounds
- azetidomonamide A: SMILES C/C=C/C(=O)NC1=CC=C2[C@H](O)CN2C(=O)O1; database ids npatlas:NPA032933
- azetidomonamide B: SMILES CC=CC(=O)NC1=CC(=O)[C@H]2CCN12; database ids npatlas:NPA032934

Assembly line
Modules named Unk have no recorded position, so they may be out of order or listed twice.
Module Unk01 on PA3327 (NRPS type1): adenylation selecting serine [Structure-based inference [PMID 30548135]]
Module Unk02 on PA3327 (NRPS type1): adenylation selecting azetidine-2-carboxylic acid [Structure-based inference [PMID 30548135]]
Module Unk03 on PA3327 (NRPS type1): adenylation selecting serine [Structure-based inference; Mass spectrometry; ATP-PPi exchange assay]
Module Unk04 on PA3327 (NRPS type1): adenylation selecting azetidine-2-carboxylic acid, proline [Structure-based inference; Mass spectrometry; ATP-PPi exchange assay]

Genes, in cluster order
- PA3326 (AAG06714.1): probable Clp-family ATP-dependent protease
- PA3327 (AAG06715.1): probable non-ribosomal peptide synthetase. predicted role: biosynthetic; domain order Condensation_Starter - AMP-binding - PCP - Condensation_DCL - AMP-binding - PCP - Thioesterase
- PA3328 (AAG06716.1): probable FAD-dependent monooxygenase. predicted role: other
- PA3329 (AAG06717.1): hypothetical protein. predicted role: biosynthetic, additional; domain order Condensation_LCL
- PA3330 (AAG06718.1): probable short chain dehydrogenase. predicted role: biosynthetic, additional; domain order PKS_KR
- PA3331 (AAG06719.1): cytochrome P450. predicted role: biosynthetic, additional; domains p450
- PA3332 (AAG06720.1): conserved hypothetical protein
- fabH2 (PA3333, AAG06721.1): 3-oxoacyl-[acyl-carrier-protein] synthase III. predicted role: biosynthetic, additional; domains fabH
- PA3334 (AAG06722.1): probable acyl carrier protein. predicted role: biosynthetic, additional; domain order PP-binding
- PA3335 (AAG06723.1): hypothetical protein
- PA3336 (AAG06724.1): probable major facilitator superfamily (MFS) transporter. predicted role: transport

References: PMID 31247735, doi:10.1002/anie.201809981, PMID 30548135